Organism: Homo sapiens

Regulation collected from pathway and interaction resources:
- Signalling regulators without a cited paper, each activates [this gene product]: PTEN [Wang]
- E2F4 (Transcription factor E2F4) regulates transcription of [this gene product] [HTRIdb; PMID 17531812]
- hsa-miR-125a targets the mRNA of [this gene product] [miRTarBase; PMID 25172656]
- hsa-miR-125b targets the mRNA of [this gene product] [miRTarBase; PMID 25172656]
- Binding partners, no direction known: STX6 [DIP, HINT, IntAct; PMID 23932592]; VPS50 [HINT, IntAct; PMID 25799061, 26496610, 33961781]; VPS52 [HINT, IntAct, Lit-BM-17; PMID 20685960, 23932592]

Intercellular roles and location: intracellular

Target: VPS51
Identifier: Q9UID3
Protein name: Vacuolar protein sorting-associated protein 51 homolog